Organism: Acinetobacter baumannii (strain ATCC 17978 / DSM 105126 / CIP 53.77 / LMG 1025 / NCDC KC755 / 5377)

Sub-pathway: L-histidine from 5-phospho-alpha-D-ribose 1-diphosphate
Step 4 of 9: 1-(5-phosphoribosyl)-5-[(5-phosphoribosylamino)methylideneamino] imidazole-4-carboxamide isomerase, gene hisA (A1S_3238), UniProt A3M9N4, EC 5.3.1.16
  1-(5-phospho-beta-D-ribosyl)-5-[(5-phospho-beta-D-ribosylamino)methylideneamino]imidazole-4-carboxamide = 5-[(5-phospho-1-deoxy-D-ribulos-1-ylimino)methylamino]-1-(5-phospho-beta-D-ribosyl)imidazole-4-carboxamide [RHEA:15469]
  Location: Cytoplasm
  Evidence for the pathway: by sequence model
Step 5 of 9: Imidazole glycerol phosphate synthase subunit HisF, gene hisF (A1S_3245), UniProt A3M9P1, EC 4.3.2.10
  5-[(5-phospho-1-deoxy-D-ribulos-1-ylimino)methylamino]-1-(5-phospho-beta-D-ribosyl)imidazole-4-carboxamide + L-glutamine = D-erythro-1-(imidazol-4-yl)glycerol 3-phosphate + 5-amino-1-(5-phospho-beta-D-ribosyl)imidazole-4-carboxamide + L-glutamate + H(+) [RHEA:24793]
  Location: Cytoplasm
  Evidence for the pathway: by sequence model
Step 7 of 9: Histidinol-phosphate aminotransferase, gene hisC (A1S_0688), UniProt A3M2I8, EC 2.6.1.9
  L-histidinol phosphate + 2-oxoglutarate = 3-(imidazol-4-yl)-2-oxopropyl phosphate + L-glutamate [RHEA:23744]
  Cofactors: pyridoxal 5'-phosphate
  Evidence for the pathway: by sequence model

Pathway: L-histidine biosynthesis (amino-acid biosynthesis) in Acinetobacter baumannii (strain ATCC 17978 / DSM 105126 / CIP 53.77 / LMG 1025 / NCDC KC755 / 5377).
